A drug group

[Class]
Neuropsychiatric agent
DG01491  Muscarinic cholinergic receptor antagonist
DG01745  Anticholinergic antiparkinson agent

Name of this drug group: Tropatepine
KEGG drug group DG00858

[Members]
D07303  Tropatepine (INN)
D08653  Tropatepine hydrochloride

[Comment]
ATC code: N04AA12
